Rap1 signalling

Organism: Homo sapiens
Source: Reactome R-HSA-392517

Rap1 (Ras-proximate-1) is a small G protein in the Ras superfamily. Like all G proteins, Rap1 is activated when bound GDP is exchanged for GTP. Rap1 is targeted to lipid membranes by the covalent attachment of lipid moieties to its carboxyl terminus. Movement of Rap1 from endosomal membranes to the plasma membrane upon activation has been reported in several cell types including Jurkat T cells and megakaryocytes. On activation, Rap1 undergoes conformational changes that facilitate recruitment of a variety of effectors, triggering it's participation in integrin signaling, ERK activation, and others.
References, PMID: 16076873

Part of: Adaptive Immune System

Steps in order:

Reaction 1: PKA/PKG phosphorylate Rap1GAP2
Inputs: RAP1GAP2 + ATP
Outputs: ADP + p-S7-RAP1GAP2
Location: cytosol
Enzyme or catalyst: PKA catalytic subunits, PKG type I, protein serine/threonine kinase activity (EC 2.7.11.-)
cGMP and cAMP dependent protein kinases (PKG and PKA respectively) phosphorylate the Rap1 GTPase activating RAP1GAP2 at serine 7 (Schultess et al. 2007). This reduces the binding of inhibitory 14-3-3 proteins to RAP1GAP2.
Where:
  p-S7-RAP1GAP2: with O-phospho-L-serine at 7
  PKA catalytic subunits, PKG type I = any of PRKG1-1, PRKACA,PRKACB,PRKACG
  PRKACA,PRKACB,PRKACG = any of PRKACA, PRKACB, PRKACG
References, PMID: 15632203
Next: step 2

Reaction 2: 14-3-3 proteins beta and zeta bind and inhibit Rap1Gap2
Inputs: RAP1GAP2 + 14-3-3 beta, zeta
Outputs: RAP1GAP2:14-3-3beta, zeta
Location: cytosol
Inhibitors (-): p-S7-RAP1GAP2
RAP1GAP2 binds 14-3-3 proteins beta and zeta, inhibiting its GAP activity for Rap1. This effect is diminished by Ser-7 phosphorylation of RAP1GAP2 by cGMP- and cAMP-dependent protein kinases (PKG and PKA respectively), which inhibits the binding of 14-3-3 proteins beta and zeta to Rap1GAP2. 14-3-3 binding does not appear to alter the GTPase-activating function of Rap1GAP2 in vitro, but attenuates Rap1GAP2 mediated inhibition of cell adhesion (Hoffmeister et al. 2008).
Where:
  14-3-3 beta, zeta = any of YWHAB, YWHAZ
  RAP1GAP2:14-3-3beta, zeta = complex of RAP1GAP2, 14-3-3 beta, zeta
References, PMID: 18039662, 15632203
Next: step 6

Reaction 3: Activation of EPACs by cAMP
Inputs: 2 cAMP [cytosol] + Rap1 cAMP-GEFs [plasma membrane]
Outputs: Rap1 cAMP-GEFs:cAMP [cytosol]
EPACs (exchange proteins directly activated by cAMP) are Rap1 GEFs that are activated by direct binding of cAMP (cyclic adenosine monophosphate). cAMP-GEFI (EPAC1) is widely expressed, while cAMP-GEFII (EPAC2) is enriched in brain and adrenal tissue. Both are selective for Rap1. A role of EPACs has been proposed for Rap1-dependent cell adhesion to laminin in both epithelial and red blood cells, and in the regulation of vascular endothelial barrier function.
Where:
  cAMP = 3',5'-cyclic AMP(1-)
  Rap1 cAMP-GEFs = any of RAPGEF3, RAPGEF4
  Rap1 cAMP-GEFs:cAMP = complex of cAMP, Rap1 cAMP-GEFs
References, PMID: 16076873, 9789079
Follows, from another pathway: ATP => 3',5'-cyclic AMP + diphosphate (in Vasopressin regulates renal water homeostasis via Aquaporins)
Next: step 4

Reaction 4: Activation of Rap1 by membrane-associated GEFs
Inputs: GTP [cytosol] + RAP1:GDP [plasma membrane]
Outputs: GDP [cytosol] + RAP1:GTP [plasma membrane]
Enzyme or catalyst: Rap1 cAMP-GEFs [plasma membrane], guanyl-nucleotide exchange factor activity
Signals from agonist receptors (such as GPVI) trigger the production of PIP3, DAG, cAMP and elevated Ca++ levels. This leads to the activation and translocation of active Rap1-GTP to the plasma membrane. Rap-GEFs stimulate the replacement of GDP for GTP, activating Rap1. Several Rap1 GEFs have been identified enabling Rap1 to respond to diverse stimuli. CalDAG-GEFs activate Rap1 in response to calcium and DAG, downstream of Phospholipase C. EPAC (exchange proteins directly activated by cAMP) GEFs are activated by binding cAMP.
Where:
  RAP1:GDP = complex of RAP1, GDP
  RAP1 = any of RAP1A, RAP1B
  RAP1:GTP = complex of RAP1, GTP
References, PMID: 15334074, 16076873, 12585966, 15469846, 16757337
Follows, from another pathway: Calcium and Diacylglycerol activate CalDAG-GEFs (RasGRPs) (in Effects of PIP2 hydrolysis)
Next: step 7, step 6
Leads on, in another pathway, to: Translocation of RIAM to plasma membrane (in Integrin signaling)

Reaction 5: Activation of Rap1 by cytosolic GEFs
Inputs: GTP [cytosol] + RAP1:GDP [plasma membrane]
Outputs: GDP [cytosol] + RAP1:GTP [plasma membrane]
Enzyme or catalyst: CalDAG-GEFs:DAG:Ca2+ [plasma membrane], guanyl-nucleotide exchange factor activity
Signals from agonist receptors (such as GPVI) trigger the production of PIP3, DAG, cAMP and elevated Ca++ levels. This leads to the activation and translocation of active Rap1-GTP to the plasma membrane. Rap-GEFs stimulate the replacement of GDP for GTP, activating Rap1. Several Rap1 GEFs have been identified enabling Rap1 to respond to diverse stimuli. CalDAG-GEFs activate Rap1 in response to calcium and DAG, downstream of Phospholipase C. EPAC (exchange proteins directly activated by cAMP) GEFs are activated by binding cAMP.
Where:
  CalDAG-GEFs:DAG:Ca2+ = complex of Ca2+, DAG, CalDAG-GEFs
  DAG = 1,2-diacyl-sn-glycerol
  CalDAG-GEFs = any of RASGRP2, RASGRP1
References, PMID: 15334074, 16076873, 12585966, 15469846, 16757337
Follows, from another pathway: Calcium and Diacylglycerol activate CalDAG-GEFs (RasGRPs) (in Effects of PIP2 hydrolysis)
Next: step 7, step 6
Leads on, in another pathway, to: Translocation of RIAM to plasma membrane (in Integrin signaling)

Reaction 6: Rap1 signal termination by Rap1GAPs
Inputs: RAP1:GTP [plasma membrane]
Outputs: RAP1:GDP [plasma membrane] + PPi [cytosol]
Enzyme or catalyst: Rap1 GTPase-activating proteins [cytosol], GTPase activator activity
Inhibitors (-): RAP1GAP2:14-3-3beta, zeta [cytosol]
Rap1 signalling is terminated by the hydrolysis of bound GTP to GDP. The intrinsic GTPase activity of Rap1 is greatly enhanced by GTP-ase activating proteins (GAPs).
Where:
  Rap1 GTPase-activating proteins = any of SIPA1, RAP1GAP, RAP1GAP2
References, PMID: 9346962, 15632203, 1846040, 16076873

Reaction 7: Rap1 sequesters Raf1 to inhibit ERK cascade
Inputs: RAF1 [cytosol] + RAP1:GTP [plasma membrane]
Outputs: Rap1-GTP:Raf1 [plasma membrane]
Active Rap1 binds but does not activate Raf-1, preventing Raf-1 from participating in the Ras/ERK pathway.
Where:
  Rap1-GTP:Raf1 = complex of RAF1, RAP1:GTP
References, PMID: 9115221, 8253074

Participating genes (16): PRKACA, PRKACB, PRKACG, PRKG1, RAF1, RAP1A, RAP1B, RAP1GAP, RAP1GAP2, RAPGEF3, RAPGEF4, RASGRP1, RASGRP2, SIPA1, YWHAB, YWHAZ